Relations of Homo sapiens LINC02550 in Comparative Toxicogenomics Database, through Pathway Commons

LINC02550 is affected by benzo[a]pyrene [PMID 32234424].